Olfr1247 (MGI:MGI:3031081)
GO-CAM causal activity model. Organism: Mus musculus.

Annotated activities:
- Or4a74 acts causally upstream of or within sensory perception of smell [sequence alignment: PMID 14611657]
- Or4a74 acts causally upstream of or within G protein-coupled receptor signaling pathway [sequence alignment: PMID 14611657]
- Or4a74 has olfactory receptor activity [sequence alignment: PMID 14611657]
Other statements:
- Or4a74 (located in membrane) [sequence alignment: PMID 14611657]